# FFAR3
Organism: Homo sapiens
Identifier: O14843
Protein name: Free fatty acid receptor 3

Regulation collected from pathway and interaction resources:
1. 1032 acts on FFAR3 [Guide2Pharma; PMID 12496283, 12711604, 14722361, 21220428]
2. 264 acts on FFAR3 [Guide2Pharma; PMID 12496283, 12711604, 14722361, 21220428]
3. 81326 acts on FFAR3 [Guide2Pharma; PMID 21220428]

Intercellular roles and location: cell surface, extracellular, plasma membrane, plasma membrane transmembrane, receptor, transmembrane
SIGNOR pathways: GPCR_CRC